Key metabolic pathways regulating the growth of sika deer antler
Multi-omics integration analysis reveals metabolic changes during sika deer antler growth. Haihua Xing, et al. BMC Genomics. 2026;27(NA). PMC13185205, F6

Key metabolic pathways regulating the growth of sika deer antler. Differentially expressed genes (DEGs), differentially expressed proteins (DEPs), and differentially expressed metabolites (DEMs) are represented in red. Heatmaps in different colors illustrate the mRNA and protein expression levels of DEGs and DEPs across the three growth stages of antlers, as well as the metabolic changes of the DEMs

Possible Homo sapiens genes, matched automatically to the figure's text: ADPRM, GPD1L, MBOAT2, AGPAT2, LCLAT1, CEPT1, CHPT1, LPCAT3, LPCAT1, PLA2G4A, PLA2G3, DGKQ, DGKI, PHOSPHO1
